FEN2 (SGD:S000000623)
GO-CAM causal activity model. Organism: Saccharomyces cerevisiae S288C.

Annotated activities:
- FEN2 acts in endocytosis [mutant phenotype: PMID 15020461]
- FEN2 acts in pantothenate transmembrane transport [mutant phenotype: PMID 10373490]
- FEN2 has pantothenate transmembrane transporter activity [mutant phenotype: PMID 10373490]
Other statements:
- FEN2 (located in cell periphery) [high throughput direct assay: PMID 26928762]
- FEN2 (located in fungal-type vacuole membrane) [high throughput direct assay: PMID 22842922]
- FEN2 (located in fungal-type vacuole) [high throughput direct assay: PMID 26928762]
- FEN2 (located in plasma membrane) [mutant phenotype: PMID 10373490]